ala-thr (cpd23857) in ModelSEED biochemistry

formula C7H14N2O4, charge 0, mass 190.0; SMILES C[C@H]([NH3+])C(=O)N[C@H](C(=O)[O-])[C@@H](C)O; InChIKey BUQICHWNXBIBOG-LMVFSUKVSA-N

Synonyms: (2S,3S)-2-{[(2S)-2-azaniumylpropanoyl]amino}-3-hydroxybutanoate; AT zwitterion; L-Ala-L-Thr zwitterion; L-alanyl-L-threonine; L-alanyl-L-threonine zwitterion; alanyl-threonine; alanylthreonine zwitterion

MetaCyc CPD-13397; ChEBI 74390

Formed in:
- H2O [inside] + ATP [inside] + ala-thr [outside] => ADP [inside] + Phosphate [inside] + H+ [inside] + ala-thr [inside] (rxn18649, EC 3.6.3.23)
Consumed in:
- H2O + ala-thr => L-Alanine + L-Threonine (rxn18044, EC 3.4.13.18)